Cytochrome P-450 Enzyme Inhibitors
Mus musculus, Comparative Toxicogenomics Database, MeSH D065607

Effects on cell and tissue processes:
- Cytochrome P-450 Enzyme Inhibitors results in decreased vitamin D3 metabolic process, in Motor Neurons, Cell Line (PMID 26704532)
- [Cytochrome P-450 Enzyme Inhibitors results in decreased vitamin D3 metabolic process] which results in decreased chemical synthesis of 24,25-Dihydroxyvitamin D 3, in Motor Neurons, Cell Line (PMID 26704532)
- [Cytochrome P-450 Enzyme Inhibitors results in decreased vitamin D3 metabolic process] which results in decreased hydroxylation of Calcifediol, in Motor Neurons, Cell Line (PMID 26704532)
